Monitoring vascular normalization: new opportunities for mitochondrial inhibitors in breast cancer
Monitoring vascular normalization: new opportunities for mitochondrial inhibitors in breast cancer. Silvana Mouron, et al. Oncoscience. 2021;8:1-13. PMC8018703, F1

A. Cancer cells develop metabolic plasticity in order to satisfy the sufficient supply of reduced carbon sources for the generation of ATP, building blocks and reducing power to support cancer cell survival and proliferation. The figure depicts the key features behind the Warburg effect in cancer cells, including glycolysis, TCA cycle, pentose pyruvate pathway, glutamine metabolism, and use of TCA cycle intermediates to synthesize lipids, aminoacid and nucleotides. B. Isocitrate dehydrogenases (IDH1 and IDH2) are critical metabolic enzymes that catalyze the oxidative decarboxylation of isocitrate to α-ketoglutarate (αKG), NAD(P)H, and CO2. IDHs epigenetically control gene expression through effects on αKG-dependent dioxygenases, maintain redox balance and promote anaplerosis by providing cells with NADPH and precursor substrates for macromolecular synthesis. Mutant IDH1/2 causes accumulation of the oncometabolite, 2-hydroxyglutarate (2-HG), which has been considered as an early and critical contributor to oncogenesis. So far, two mutant IDH inhibitors, enasidenib and ivosidenib have been approved for IDH-mutant relapsed or refractory acute myeloid leukaemia (AML). C. Glutaminolysis is an important energy source in tumor cells. Glutamine (Gln) is an important supplier of building blocks that support macromolecular biosynthesis and antioxidant molecules, and in turn, cell mass accumulation and proliferation. The antitumor effects of several inhibitors of glutaminolysis such as CB-839 and 6-diazo-5-oxy-L-norleucine (DON) have been explored in preclinical studies. D. Mitochondria play a central role in cancer development. Targeting electron transport chain complex I using specific inhibitors such as metformin, phenformin, ME-344 and IACS-010759 is considered an attractive therapeutic strategy to selectively kill cancer cells.

Candidate Homo sapiens genes, from OCR of the figure and alias matching: IDH2, IDH1, WDTC1
